Diacylglycerol kinase (gene DAGK, UniProt Q4L7L1, HMDBP12124); also called DAG kinase, DAGK

Organism: Staphylococcus haemolyticus JCSC1435
EC: 2.7.1.107
Specific function: Catalyzes the phosphorylation of diacylglycerol (DAG) into phosphatidic acid. Is a key enzyme involved in the production of lipoteichoic acid by reintroducing DAG formed from the breakdown of membrane phospholipids into the phosphatidylglycerol biosynthetic pathway.
Domains: DAGK_cat (PF00781)

Associated metabolites:
Diacylglycerol; Lipoteichoic acid

Pathways:
Biosynthesis of secondary metabolites (map01110); Glycerolipid metabolism (map00561); Glycerophospholipid metabolism (map00564)

Gene Ontology:
Biological process: phospholipid biosynthetic process
Molecular function: diacylglycerol kinase activity; ATP binding; NAD+ kinase activity; metal ion binding

References:
PMID 16237012